sarpogrelate
Homo sapiens, Comparative Toxicogenomics Database, MeSH C064294

Sarpogrelate results in decreased expression of protein:
- CCL2 (PMID 18235151)
- IL18 (PMID 15080020)

Sarpogrelate binds to protein:
- HTR2A (PMID 16974069)
- HTR2C (PMID 16880620)

Sarpogrelate results in increased expression of protein:
- ADIPOQ (PMID 18235151)

Sarpogrelate metabolite results in decreased activity of protein:
- CYP2D6 (PMID 24167220)

Sarpogrelate results in decreased activity of protein:
- CYP2D6 (PMID 24167220)

Interactions in context:
- sarpogrelate inhibits the reaction [Serotonin results in increased expression of ACAT1 protein] (PMID 16157345)
- sarpogrelate metabolite inhibits the reaction [Serotonin results in increased expression of ACAT1 protein] (PMID 16157345)
- sarpogrelate inhibits the reaction [Prazosin binds to ADRA1A protein] (PMID 11937776)
- sarpogrelate inhibits the reaction [Prazosin binds to ADRA1B protein] (PMID 11937776)
- sarpogrelate inhibits the reaction [Prazosin binds to ADRA1D protein] (PMID 11937776)
- Clorgyline promotes the reaction [sarpogrelate inhibits the reaction [Carbon Tetrachloride results in decreased expression of ATP6 protein]] (PMID 35202708)
- sarpogrelate inhibits the reaction [Carbon Tetrachloride results in decreased expression of ATP6 protein] (PMID 35202708)
- sarpogrelate promotes the reaction [Clorgyline inhibits the reaction [Carbon Tetrachloride results in decreased expression of ATP6 protein]] (PMID 35202708)
- Clorgyline promotes the reaction [sarpogrelate inhibits the reaction [Carbon Tetrachloride results in increased expression of BAX protein]] (PMID 35202708)
- [sarpogrelate co-treated with Carbidopa] inhibits the reaction [Cisplatin results in increased expression of BAX protein] (PMID 34560070)
- sarpogrelate inhibits the reaction [Carbon Tetrachloride results in increased expression of BAX protein] (PMID 35202708)
- sarpogrelate inhibits the reaction [Cisplatin results in increased expression of BAX protein] (PMID 34560070)
- sarpogrelate promotes the reaction [Clorgyline inhibits the reaction [Carbon Tetrachloride results in increased expression of BAX protein]] (PMID 35202708)
- Clorgyline promotes the reaction [sarpogrelate inhibits the reaction [Carbon Tetrachloride results in decreased expression of BCL2 protein]] (PMID 35202708)
- [sarpogrelate co-treated with Carbidopa] inhibits the reaction [Cisplatin results in decreased expression of BCL2 protein] (PMID 34560070)
- sarpogrelate inhibits the reaction [Carbon Tetrachloride results in decreased expression of BCL2 protein] (PMID 35202708)
- sarpogrelate inhibits the reaction [Cisplatin results in decreased expression of BCL2 protein] (PMID 34560070)
- sarpogrelate promotes the reaction [Clorgyline inhibits the reaction [Carbon Tetrachloride results in decreased expression of BCL2 protein]] (PMID 35202708)
- Clorgyline promotes the reaction [sarpogrelate inhibits the reaction [Carbon Tetrachloride results in increased cleavage of CASP3 protein]] (PMID 35202708)
- [sarpogrelate co-treated with Carbidopa] inhibits the reaction [Cisplatin results in increased cleavage of CASP3 protein] (PMID 34560070)
- sarpogrelate inhibits the reaction [Carbon Tetrachloride results in increased cleavage of CASP3 protein] (PMID 35202708)
- sarpogrelate inhibits the reaction [Cisplatin results in increased cleavage of CASP3 protein] (PMID 34560070)
- sarpogrelate promotes the reaction [Clorgyline inhibits the reaction [Carbon Tetrachloride results in increased cleavage of CASP3 protein]] (PMID 35202708)
- Clorgyline promotes the reaction [sarpogrelate inhibits the reaction [Carbon Tetrachloride results in increased cleavage of CASP9 protein]] (PMID 35202708)
- [sarpogrelate co-treated with Carbidopa] inhibits the reaction [Cisplatin results in increased cleavage of CASP9 protein] (PMID 34560070)
- sarpogrelate inhibits the reaction [Carbon Tetrachloride results in increased cleavage of CASP9 protein] (PMID 35202708)
- sarpogrelate inhibits the reaction [Cisplatin results in increased cleavage of CASP9 protein] (PMID 34560070)
- sarpogrelate promotes the reaction [Clorgyline inhibits the reaction [Carbon Tetrachloride results in increased cleavage of CASP9 protein]] (PMID 35202708)
- sarpogrelate inhibits the reaction [CYP2D6 protein results in decreased methylation of Dextromethorphan] (PMID 24167220)
- sarpogrelate metabolite inhibits the reaction [CYP2D6 protein results in decreased methylation of Dextromethorphan] (PMID 24167220)
- Clorgyline promotes the reaction [sarpogrelate inhibits the reaction [Carbon Tetrachloride results in decreased expression of CYTB protein]] (PMID 35202708)
- sarpogrelate inhibits the reaction [Carbon Tetrachloride results in decreased expression of CYTB protein] (PMID 35202708)
- sarpogrelate promotes the reaction [Clorgyline inhibits the reaction [Carbon Tetrachloride results in decreased expression of CYTB protein]] (PMID 35202708)
- sarpogrelate inhibits the reaction [Carbon Tetrachloride results in increased expression of DDC mRNA] (PMID 35202708)
- sarpogrelate inhibits the reaction [Carbon Tetrachloride results in increased expression of DDC protein] (PMID 35202708)
- sarpogrelate inhibits the reaction [Cisplatin results in increased expression of DDC protein] (PMID 34560070)
- Clorgyline promotes the reaction [sarpogrelate inhibits the reaction [Carbon Tetrachloride results in increased expression of DNM1L protein]] (PMID 35202708)
- sarpogrelate inhibits the reaction [Carbon Tetrachloride results in increased expression of DNM1L protein] (PMID 35202708)
- sarpogrelate promotes the reaction [Clorgyline inhibits the reaction [Carbon Tetrachloride results in increased expression of DNM1L protein]] (PMID 35202708)
- Clorgyline promotes the reaction [sarpogrelate inhibits the reaction [Carbon Tetrachloride results in increased expression of FIS1 protein]] (PMID 35202708)
- sarpogrelate inhibits the reaction [Carbon Tetrachloride results in increased expression of FIS1 protein] (PMID 35202708)
- sarpogrelate promotes the reaction [Clorgyline inhibits the reaction [Carbon Tetrachloride results in increased expression of FIS1 protein]] (PMID 35202708)
- sarpogrelate binds to and results in decreased activity of HTR2A protein (PMID 17031071, 19672037)
- sarpogrelate binds to and results in decreased activity of HTR2A protein mutant form (PMID 17031071)
- sarpogrelate metabolite binds to and results in decreased activity of HTR2A protein (PMID 17031071)
- sarpogrelate inhibits the reaction [Glucose results in increased expression of ICAM1 protein] (PMID 23111892)
- [sarpogrelate co-treated with Carbidopa] inhibits the reaction [Cisplatin results in increased secretion of IL1B protein] (PMID 34560070)
- sarpogrelate inhibits the reaction [Cisplatin results in increased secretion of IL1B protein] (PMID 34560070)
- sarpogrelate inhibits the reaction [Serotonin results in increased expression of and results in increased secretion of IL6 protein] (PMID 11076827)
- sarpogrelate inhibits the reaction [Carbon Tetrachloride results in increased expression of MAOA mRNA] (PMID 35202708)
- sarpogrelate inhibits the reaction [Carbon Tetrachloride results in increased expression of MAOA protein] (PMID 35202708)
- sarpogrelate inhibits the reaction [Cisplatin results in increased expression of MAOA protein] (PMID 34560070)
- Clorgyline promotes the reaction [sarpogrelate inhibits the reaction [Carbon Tetrachloride results in decreased expression of MFN1 protein]] (PMID 35202708)
- sarpogrelate inhibits the reaction [Carbon Tetrachloride results in decreased expression of MFN1 protein] (PMID 35202708)
- sarpogrelate promotes the reaction [Clorgyline inhibits the reaction [Carbon Tetrachloride results in decreased expression of MFN1 protein]] (PMID 35202708)
- sarpogrelate inhibits the reaction [Palmitic Acid results in increased activity of MTOR protein] (PMID 27133527)
- sarpogrelate inhibits the reaction [Serotonin results in increased activity of MTOR protein] (PMID 27133527)
- Clorgyline promotes the reaction [sarpogrelate inhibits the reaction [Carbon Tetrachloride results in decreased expression of ND1 protein]] (PMID 35202708)
- sarpogrelate inhibits the reaction [Carbon Tetrachloride results in decreased expression of ND1 protein] (PMID 35202708)
- sarpogrelate promotes the reaction [Clorgyline inhibits the reaction [Carbon Tetrachloride results in decreased expression of ND1 protein]] (PMID 35202708)
- [sarpogrelate co-treated with Carbidopa] inhibits the reaction [Cisplatin results in increased phosphorylation of RELA protein] (PMID 34560070)
- sarpogrelate inhibits the reaction [Cisplatin results in increased phosphorylation of RELA protein] (PMID 34560070)
- sarpogrelate inhibits the reaction [Serotonin results in increased expression of SORL1 mRNA] (PMID 24650663)
- [sarpogrelate co-treated with Carbidopa] inhibits the reaction [Cisplatin results in increased phosphorylation of STAT3 protein] (PMID 34560070)
- sarpogrelate inhibits the reaction [Cisplatin results in increased phosphorylation of STAT3 protein] (PMID 34560070)
- [sarpogrelate co-treated with Carbidopa] inhibits the reaction [Cisplatin results in increased secretion of TNF protein] (PMID 34560070)
- sarpogrelate inhibits the reaction [Cisplatin results in increased secretion of TNF protein] (PMID 34560070)
- sarpogrelate inhibits the reaction [Carbon Tetrachloride results in increased expression of TPH1 mRNA] (PMID 35202708)
- sarpogrelate inhibits the reaction [Carbon Tetrachloride results in increased expression of TPH1 protein] (PMID 35202708)
- sarpogrelate inhibits the reaction [Cisplatin results in increased expression of TPH1 protein] (PMID 34560070)
- UGT1A4 protein results in increased glucuronidation of sarpogrelate metabolite (PMID 23704698)
- UGT1A9 protein results in increased glucuronidation of sarpogrelate metabolite (PMID 23704698)
- UGT2B4 protein results in increased glucuronidation of sarpogrelate metabolite (PMID 23704698)
- sarpogrelate inhibits the reaction [[Glucose co-treated with Serotonin] results in increased expression of VCAM1 protein] (PMID 22785018)

Effects on cell and tissue processes:
- [sarpogrelate co-treated with Carbidopa] inhibits the reaction [Cisplatin results in increased apoptotic chromosome condensation], in Kidney Tubules, Proximal, Cell Line, Intracellular Space (PMID 34560070)
- sarpogrelate inhibits the reaction [Cisplatin results in increased apoptotic chromosome condensation], in Kidney Tubules, Proximal, Cell Line, Intracellular Space (PMID 34560070)
- Clorgyline promotes the reaction [sarpogrelate inhibits the reaction [Carbon Tetrachloride results in increased apoptotic process]], in Liver, Cell Line (PMID 35202708)
- Clorgyline promotes the reaction [sarpogrelate inhibits the reaction [[Carbon Tetrachloride results in increased apoptotic process] which results in decreased expression of BCL2 protein]], in Liver, Cell Line (PMID 35202708)
- Clorgyline promotes the reaction [sarpogrelate inhibits the reaction [[Carbon Tetrachloride results in increased apoptotic process] which results in increased cleavage of CASP3 protein]], in Liver, Cell Line (PMID 35202708)
- Clorgyline promotes the reaction [sarpogrelate inhibits the reaction [[Carbon Tetrachloride results in increased apoptotic process] which results in increased cleavage of CASP9 protein]], in Liver, Cell Line (PMID 35202708)
- Clorgyline promotes the reaction [sarpogrelate inhibits the reaction [[Carbon Tetrachloride results in increased apoptotic process] which results in increased expression of BAX protein]], in Liver, Cell Line (PMID 35202708)
- sarpogrelate inhibits the reaction [Carbon Tetrachloride results in increased apoptotic process], in Liver, Cell Line (PMID 35202708)
- sarpogrelate inhibits the reaction [[Carbon Tetrachloride results in increased apoptotic process] which results in decreased expression of BCL2 protein], in Liver, Cell Line (PMID 35202708)
- sarpogrelate inhibits the reaction [[Carbon Tetrachloride results in increased apoptotic process] which results in increased cleavage of CASP3 protein], in Liver, Cell Line (PMID 35202708)
- sarpogrelate inhibits the reaction [[Carbon Tetrachloride results in increased apoptotic process] which results in increased cleavage of CASP9 protein], in Liver, Cell Line (PMID 35202708)
- sarpogrelate inhibits the reaction [[Carbon Tetrachloride results in increased apoptotic process] which results in increased expression of BAX protein], in Liver, Cell Line (PMID 35202708)
- sarpogrelate promotes the reaction [Clorgyline inhibits the reaction [Carbon Tetrachloride results in increased apoptotic process]], in Liver, Cell Line (PMID 35202708)
- sarpogrelate promotes the reaction [Clorgyline inhibits the reaction [[Carbon Tetrachloride results in increased apoptotic process] which results in decreased expression of BCL2 protein]], in Liver, Cell Line (PMID 35202708)
- sarpogrelate promotes the reaction [Clorgyline inhibits the reaction [[Carbon Tetrachloride results in increased apoptotic process] which results in increased cleavage of CASP3 protein]], in Liver, Cell Line (PMID 35202708)
- sarpogrelate promotes the reaction [Clorgyline inhibits the reaction [[Carbon Tetrachloride results in increased apoptotic process] which results in increased cleavage of CASP9 protein]], in Liver, Cell Line (PMID 35202708)
- sarpogrelate promotes the reaction [Clorgyline inhibits the reaction [[Carbon Tetrachloride results in increased apoptotic process] which results in increased expression of BAX protein]], in Liver, Cell Line (PMID 35202708)
- Carbidopa promotes the reaction [sarpogrelate inhibits the reaction [[Carbon Tetrachloride affects ATP metabolic process] which results in decreased abundance of Adenosine Triphosphate]], in Liver, Cell Line, Intracellular Space (PMID 35202708)
- sarpogrelate inhibits the reaction [[Carbon Tetrachloride affects ATP metabolic process] which results in decreased abundance of Adenosine Triphosphate], in Liver, Cell Line, Intracellular Space (PMID 35202708)
- sarpogrelate promotes the reaction [Carbidopa inhibits the reaction [[Carbon Tetrachloride affects ATP metabolic process] which results in decreased abundance of Adenosine Triphosphate]], in Liver, Cell Line, Intracellular Space (PMID 35202708)
- [sarpogrelate co-treated with Carbidopa] inhibits the reaction [Cisplatin results in decreased cellular metabolic process], in Kidney Tubules, Proximal, Cell Line (PMID 34560070)
- sarpogrelate inhibits the reaction [Carbon Tetrachloride results in decreased cellular metabolic process], in Liver, Cell Line (PMID 35202708)
- sarpogrelate inhibits the reaction [Cisplatin results in decreased cellular metabolic process], in Kidney Tubules, Proximal, Cell Line (PMID 34560070)
- Carbidopa promotes the reaction [sarpogrelate inhibits the reaction [[Carbon Tetrachloride affects hydrogen peroxide metabolic process] which results in increased abundance of Hydrogen Peroxide]], in Liver, Cell Line (PMID 35202708)
- Clorgyline promotes the reaction [sarpogrelate inhibits the reaction [[Carbon Tetrachloride affects hydrogen peroxide metabolic process] which results in increased abundance of Hydrogen Peroxide]], in Liver, Cell Line (PMID 35202708)
- sarpogrelate inhibits the reaction [[Carbon Tetrachloride affects hydrogen peroxide metabolic process] which results in increased abundance of Hydrogen Peroxide], in Liver, Cell Line (PMID 35202708)
- sarpogrelate promotes the reaction [Carbidopa inhibits the reaction [[Carbon Tetrachloride affects hydrogen peroxide metabolic process] which results in increased abundance of Hydrogen Peroxide]], in Liver, Cell Line (PMID 35202708)
- sarpogrelate promotes the reaction [Clorgyline inhibits the reaction [[Carbon Tetrachloride affects hydrogen peroxide metabolic process] which results in increased abundance of Hydrogen Peroxide]], in Liver, Cell Line (PMID 35202708)
- Clorgyline promotes the reaction [sarpogrelate inhibits the reaction [[Carbon Tetrachloride affects regulation of intracellular pH] which results in increased intracellular pH elevation]], in Liver, Cell Line, Mitochondria (PMID 35202708)
- sarpogrelate inhibits the reaction [[Carbon Tetrachloride affects regulation of intracellular pH] which results in increased intracellular pH elevation], in Liver, Cell Line, Mitochondria (PMID 35202708)
- sarpogrelate promotes the reaction [Clorgyline inhibits the reaction [[Carbon Tetrachloride affects regulation of intracellular pH] which results in increased intracellular pH elevation]], in Liver, Cell Line, Mitochondria (PMID 35202708)
- Clorgyline promotes the reaction [sarpogrelate inhibits the reaction [[Carbon Tetrachloride affects regulation of intracellular pH] which results in increased intracellular pH reduction]], in Liver, Cell Line, Cytoplasm (PMID 35202708)
- Clorgyline promotes the reaction [sarpogrelate inhibits the reaction [[Carbon Tetrachloride affects regulation of intracellular pH] which results in increased intracellular pH reduction]], in Liver, Cell Line, Cell Nucleus (PMID 35202708)
- sarpogrelate inhibits the reaction [[Carbon Tetrachloride affects regulation of intracellular pH] which results in increased intracellular pH reduction], in Liver, Cell Line, Cytoplasm (PMID 35202708)
- sarpogrelate inhibits the reaction [[Carbon Tetrachloride affects regulation of intracellular pH] which results in increased intracellular pH reduction], in Liver, Cell Line, Cell Nucleus (PMID 35202708)
- sarpogrelate promotes the reaction [Clorgyline inhibits the reaction [[Carbon Tetrachloride affects regulation of intracellular pH] which results in increased intracellular pH reduction]], in Liver, Cell Line, Cytoplasm (PMID 35202708)
- sarpogrelate promotes the reaction [Clorgyline inhibits the reaction [[Carbon Tetrachloride affects regulation of intracellular pH] which results in increased intracellular pH reduction]], in Liver, Cell Line, Cell Nucleus (PMID 35202708)
- [sarpogrelate co-treated with Carbidopa] inhibits the reaction [[Cisplatin affects lipid catabolic process] which results in increased abundance of Malondialdehyde], in Kidney Tubules, Proximal, Cell Line (PMID 34560070)
- sarpogrelate inhibits the reaction [[Cisplatin affects lipid catabolic process] which results in increased abundance of Malondialdehyde], in Kidney Tubules, Proximal, Cell Line (PMID 34560070)
- Clorgyline promotes the reaction [sarpogrelate inhibits the reaction [Carbon Tetrachloride results in increased mitochondrial depolarization]], in Liver, Cell Line, Mitochondria (PMID 35202708)
- sarpogrelate inhibits the reaction [Carbon Tetrachloride results in increased mitochondrial depolarization], in Liver, Cell Line, Mitochondria (PMID 35202708)
- sarpogrelate promotes the reaction [Clorgyline inhibits the reaction [Carbon Tetrachloride results in increased mitochondrial depolarization]], in Liver, Cell Line, Mitochondria (PMID 35202708)
- Clorgyline promotes the reaction [sarpogrelate inhibits the reaction [Carbon Tetrachloride affects mitochondrion organization]], in Liver, Cell Line, Mitochondria (PMID 35202708)
- sarpogrelate inhibits the reaction [Carbon Tetrachloride affects mitochondrion organization], in Liver, Cell Line, Mitochondria (PMID 35202708)
- sarpogrelate promotes the reaction [Clorgyline inhibits the reaction [Carbon Tetrachloride affects mitochondrion organization]], in Liver, Cell Line, Mitochondria (PMID 35202708)
- sarpogrelate inhibits the reaction [Serotonin results in increased positive regulation of interleukin-6 production], in Aorta, Muscle, Smooth, Vascular, Myocytes, Smooth Muscle (PMID 11076827)
- sarpogrelate inhibits the reaction [Glucose results in increased positive regulation of leukocyte adhesion to vascular endothelial cell], in Human Umbilical Vein Endothelial Cells (PMID 23111892)
- sarpogrelate inhibits the reaction [Tetradecanoylphorbol Acetate results in increased positive regulation of leukocyte adhesion to vascular endothelial cell], in Human Umbilical Vein Endothelial Cells (PMID 26824242)
- sarpogrelate inhibits the reaction [Palmitic Acid results in increased positive regulation of triglyceride biosynthetic process], in Hep G2 Cells (PMID 27133527)
- sarpogrelate inhibits the reaction [Serotonin results in increased positive regulation of triglyceride biosynthetic process], in Hep G2 Cells (PMID 27133527)
- sarpogrelate inhibits the reaction [Serotonin results in increased positive regulation of vascular associated smooth muscle cell proliferation], in Muscle, Smooth, Vascular, Cells, Cultured (PMID 24650663)
- Carbidopa promotes the reaction [sarpogrelate inhibits the reaction [[Carbon Tetrachloride affects reactive oxygen species metabolic process] which results in increased abundance of Reactive Oxygen Species]], in Liver, Cell Line, Intracellular Space (PMID 35202708)
- Clorgyline promotes the reaction [sarpogrelate inhibits the reaction [[Carbon Tetrachloride affects reactive oxygen species metabolic process] which results in increased abundance of Reactive Oxygen Species]], in Liver, Cell Line, Intracellular Space (PMID 35202708)
- [sarpogrelate co-treated with Carbidopa] inhibits the reaction [[Cisplatin affects reactive oxygen species metabolic process] which results in increased abundance of Reactive Oxygen Species], in Kidney Tubules, Proximal, Cell Line, Intracellular Space (PMID 34560070)
- [sarpogrelate co-treated with Carbidopa] inhibits the reaction [[Cisplatin affects reactive oxygen species metabolic process] which results in increased abundance of Reactive Oxygen Species], in Kidney Tubules, Proximal, Cell Line, Mitochondria (PMID 34560070)
- sarpogrelate inhibits the reaction [[Carbon Tetrachloride affects reactive oxygen species metabolic process] which results in increased abundance of Reactive Oxygen Species], in Liver, Cell Line, Intracellular Space (PMID 35202708)
- sarpogrelate inhibits the reaction [[Cisplatin affects reactive oxygen species metabolic process] which results in increased abundance of Reactive Oxygen Species], in Kidney Tubules, Proximal, Cell Line, Intracellular Space (PMID 34560070)
- sarpogrelate inhibits the reaction [[Cisplatin affects reactive oxygen species metabolic process] which results in increased abundance of Reactive Oxygen Species], in Kidney Tubules, Proximal, Cell Line, Mitochondria (PMID 34560070)
- sarpogrelate promotes the reaction [Carbidopa inhibits the reaction [[Carbon Tetrachloride affects reactive oxygen species metabolic process] which results in increased abundance of Reactive Oxygen Species]], in Liver, Cell Line, Intracellular Space (PMID 35202708)
- sarpogrelate promotes the reaction [Clorgyline inhibits the reaction [[Carbon Tetrachloride affects reactive oxygen species metabolic process] which results in increased abundance of Reactive Oxygen Species]], in Liver, Cell Line, Intracellular Space (PMID 35202708)
- [sarpogrelate co-treated with Carbidopa] inhibits the reaction [[Cisplatin affects serotonin metabolic process] which results in increased abundance of Serotonin], in Kidney Tubules, Proximal, Cell Line (PMID 34560070)
- sarpogrelate inhibits the reaction [[Carbon Tetrachloride affects serotonin metabolic process] which results in increased abundance of Serotonin], in Liver, Cell Line, Intracellular Space (PMID 35202708)
- sarpogrelate inhibits the reaction [[Cisplatin affects serotonin metabolic process] which results in increased abundance of Serotonin], in Kidney Tubules, Proximal, Cell Line (PMID 34560070)
- [sarpogrelate co-treated with Carbidopa] inhibits the reaction [Cisplatin results in decreased superoxide dismutase activity], in Kidney Tubules, Proximal, Cell Line (PMID 34560070)
- sarpogrelate inhibits the reaction [Cisplatin results in decreased superoxide dismutase activity], in Kidney Tubules, Proximal, Cell Line (PMID 34560070)
